A compound

Properties
- Formula: C15H24N2O2
- Exact mass: 264.1838
- Mol weight: 264.36

Name of this compound: Tetracaine
KEGG compound C07526
Also called: Amethocaine

Comment
- Same as: D00551

Cross-references
- CAS: 94-24-6
- PubChem: 9729
- ChEBI: 9468
- PDB-CCD: TE4[PDBj]
- NIKKAJI: J3.945D
